Candidate Homo sapiens genes, from OCR of the figure and alias matching: PXN, FYN, CA1, EGF, JAK2, KALRN, RHOA, STAT3, CRK

Caption: Ephrin receptor signalling is the most significant canonical pathway in an olanzapine-treated cerebellum. An asterisk indicates a gene previously implicated in psychosis (from Ingenuity Pathway Analysis).
Paper: The effects of olanzapine on genome-wide DNA methylation in the hippocampus and cerebellum. Melkaye G Melka, et al. Clin Epigenetics. 2014;6(1):1-1. PMC3895844, F2
Pathway figure: Ephrin receptor signalling is the most significant canonical pathway in an olanzapine-treated cerebellum
